# Beinaglutide Drug Metabolism (SMP0129674)

Organism: Homo sapiens
Category: Metabolic

## Compounds and other labels in the diagram
Amino acids; Protein